Organism: Homo sapiens

Regulation collected from pathway and interaction resources:
AR (Androgen receptor) regulates transcription of [this gene product] [HTRIdb; PMID 20610535]

Intercellular roles and location: intracellular

Target: ASTE1
Identifier: Q2TB18
Protein name: Single-strand DNA endonuclease ASTE1